3,4,3',4'-tetradehydroisozeaxanthin (cpd24925) in ModelSEED biochemistry

formula C40H52O2, charge 0, mass 564.0; SMILES CC1=C(/C=C/C(C)=C/C=C/C(C)=C/C=C/C=C(C)/C=C/C=C(C)/C=C/C2=C(C)C(=O)CCC2(C)C)C(C)(C)CCC1=O; InChIKey FDSDTBUPSURDBL-DKLMTRRASA-N

Synonyms: 4,4'-dihydro-3,4,3',4'-tetradehydro-beta',beta-carotene; 4,4'-dihydro-3,4,3',4'-tetradehydro-beta,beta-carotene

MetaCyc CPD-7854

Formed in:
- 4,4'-dihydro-beta,beta-carotene => 4 H+ + 3,4,3',4'-tetradehydroisozeaxanthin (rxn24676)
- 2 H2O + 3,4,3',4'-tetradehydro-beta,beta-carotene => 4 H+ + 3,4,3',4'-tetradehydroisozeaxanthin (rxn24678)
- 2 Acceptor + 4,4'-dihydro-beta,beta-carotene <=> 3,4,3',4'-tetradehydroisozeaxanthin + 2 Donor-H2 (rxn42340)
- 2 H2O + 2 Acceptor + 3,4,3',4'-tetradehydro-beta,beta-carotene <=> 3,4,3',4'-tetradehydroisozeaxanthin + 2 Donor-H2 (rxn44681)
- Acceptor + 3,4-didehydroisozeaxanthin <=> 3,4,3',4'-tetradehydroisozeaxanthin + Donor-H2 (rxn47378)
Consumed in:
- 3,4,3',4'-tetradehydroisozeaxanthin <=> Canthaxanthin (rxn24679)
- 3,4,3',4'-tetradehydroisozeaxanthin + Donor-H2 <=> Acceptor + 4'-hydroxyechinenone (rxn41370)